MNXR160373: Transport of 1-Docosahexenoylglycerophosphocholine (Delta 4, 7, 10, 13, 16, 19), Sn1-Lpc (22:6)

Reaction: H(+) (MNXM1) [side 1] + ADP (MNXM40333) [side 1] + 1-Docosahexenoylglycerophosphocholine (Delta 4, 7, 10, 13, 16, 19), Sn1-Lpc (22:6) (MNXM744818) [side 2] + phosphate (MNXM9) [side 1] = ATP (MNXM3) [side 1] + 1-Docosahexenoylglycerophosphocholine (Delta 4, 7, 10, 13, 16, 19), Sn1-Lpc (22:6) (MNXM744818) [side 1] + H2O (WATER) [side 1]
Mass and charge balanced. Transport between compartments.
Compounds:
- H(+) (MNXM1; mnx:PROTON), H, charge 1, SMILES [H+]
- ADP (MNXM40333; chebi:456216), C10H12N5O10P2, charge -3, SMILES NC1=NC=NC2=C1N=CN2[C@@H]1O[C@H](COP(=O)([O-])OP(=O)([O-])[O-])[C@@H](O)[C@H]1O
- 1-Docosahexenoylglycerophosphocholine (Delta 4, 7, 10, 13, 16, 19), Sn1-Lpc (22:6) (MNXM744818; biggM:pcholn226_hs), C30H51NO7P, charge 1, SMILES CC/C=C/C/C=C/C/C=C/C/C=C/C/C=C/C/C=C\CCC(=O)OC[C@@H](O)COP(=O)(O)OCC[N+](C)(C)C
- phosphate (MNXM9; chebi:43474), HO4P, charge -2, SMILES [H]OP(=O)([O-])[O-]
- ATP (MNXM3; chebi:30616), C10H12N5O13P3, charge -4, SMILES NC1=NC=NC2=C1N=CN2[C@@H]1O[C@H](COP(=O)([O-])OP(=O)([O-])OP(=O)([O-])[O-])[C@@H](O)[C@H]1O
- H2O (WATER; mnx:WATER), H2O, charge 0, SMILES [H]O[H]

The same reaction in each source database:
- BiGG PCHLN225_HSABCt (Transport of 1-Docosahexenoylglycerophosphocholine (Delta 4, 7, 10, 13, 16, 19), Sn1-Lpc (22:6)): ADP C10H12N5O10P2 [cytosol] + H+ [cytosol] + Phosphate [cytosol] + 1-Docosahexenoylglycerophosphocholine (Delta 4, 7, 10, 13, 16, 19), Sn1-Lpc (22:6) [extracellular] = ATP C10H12N5O13P3 [cytosol] + H2O H2O [cytosol] + 1-Docosahexenoylglycerophosphocholine (Delta 4, 7, 10, 13, 16, 19), Sn1-Lpc (22:6) [cytosol]
